MNXR179935: Bc20

Reaction: C00047_biomass (MNXM496839) + a tRNALys (MNXM90881) = L-Lysyl-tRNA (MNXM741244)
Not balanced or not checked.
Compounds:
- C00047_biomass (MNXM496839; seedM:cpd29888)
- a tRNALys (MNXM90881; metacycM:LYS-tRNAs), C28H34N11O21P3*, charge -3, SMILES [*]OP(=O)([O-])OC[C@H]1O[C@@H](N2C=CC(N)=NC2=O)[C@H](O)[C@@H]1OP(=O)([O-])OC[C@H]1O[C@@H](N2C=CC(N)=NC2=O)[C@H](O)[C@@H]1OP(=O)([O-])OC[C@H]1O[C@@H](N2C=NC3=C(N)N=CN=C32)[C@H](O)[C@@H]1O
- L-Lysyl-tRNA (MNXM741244; seedM:cpd01326)

The same reaction in each source database:
- ModelSEED rxn31620 (Bc20): L-Lysyl-tRNA = tRNA(Lys) + C00047_biomass
